Curated chemical-gene interactions, Comparative Toxicogenomics Database (part 4 of 6)
Organism: Homo sapiens

- [GW 4064 co-treated with the compound] results in decreased expression of PPARA mRNA (PMID 30611723)
- GW 6471 inhibits the reaction [[the compound co-treated with Dibutyl Phthalate] results in increased expression of PPARA protein] (PMID 33508418)
- isosilybin inhibits the reaction [[the compound co-treated with Palmitic Acid] results in decreased expression of PPARA mRNA] (PMID 36347319)
- isosilybin inhibits the reaction [[the compound co-treated with Palmitic Acid] results in decreased expression of PPARA protein] (PMID 36347319)
- nuciferine inhibits the reaction [the compound results in increased expression of PPARA mRNA] (PMID 26539118)
- the compound binds to and results in increased activity of PPARA protein (PMID 10403814, 15491415, 16731579)
- [the compound co-treated with Dibutyl Phthalate] results in increased expression of PPARA protein (PMID 33508418)
- [the compound co-treated with Palmitic Acid] results in decreased expression of PPARA mRNA (PMID 36347319, 38103844)
- [the compound co-treated with Palmitic Acid] results in decreased expression of PPARA protein (PMID 36347319)
- the compound results in increased activity of and results in increased localization of PPARA protein (PMID 27996362)
- [Palmitic Acid co-treated with the compound] affects the expression of PPARA mRNA (PMID 30547786)
- [Palmitic Acid co-treated with the compound co-treated with TNF protein] results in increased expression of PPARA mRNA (PMID 30547786)
- Plant Extracts inhibits the reaction [the compound results in decreased expression of PPARA mRNA] (PMID 23603006)
- Plant Extracts inhibits the reaction [the compound results in decreased expression of PPARA protein] (PMID 23603006)
- [Vehicle Emissions results in increased abundance of Particulate Matter] inhibits the reaction [the compound results in increased expression of PPARA mRNA] (PMID 31340670)
- the compound binds to and results in increased activity of PPARB protein (PMID 16731579)
- [Palmitic Acid co-treated with the compound co-treated with TNF protein] affects the expression of PPARD mRNA (PMID 30547786)
- [Palmitic Acid co-treated with the compound] results in increased expression of PPARD mRNA (PMID 30547786)
- Coptidis rhizoma extract inhibits the reaction [[the compound co-treated with Palmitic Acid] results in increased expression of PPARG mRNA] (PMID 38103844)
- Coptidis rhizoma extract inhibits the reaction [[the compound co-treated with Palmitic Acid] results in increased expression of PPARG protein] (PMID 38103844)
- [cyhalothrin co-treated with the compound] results in increased expression of PPARG protein (PMID 36529352)
- Escin inhibits the reaction [[Palmitic Acid co-treated with the compound] results in decreased expression of PPARG protein] (PMID 36905866)
- [Farnesol analog co-treated with the compound] results in increased expression of PPARG mRNA (PMID 30611723)
- [GW 4064 co-treated with the compound] results in decreased expression of PPARG mRNA (PMID 30611723)
- Metformin inhibits the reaction [[cyhalothrin co-treated with the compound] results in increased expression of PPARG protein] (PMID 36529352)
- nuciferine inhibits the reaction [the compound results in increased expression of PPARG mRNA] (PMID 26539118)
- the compound binds to and results in increased activity of PPARG protein (PMID 27131391)
- [the compound co-treated with Fenofibrate] results in increased expression of PPARG mRNA (PMID 24534255)
- [the compound co-treated with Palmitic Acid] results in increased expression of PPARG mRNA (PMID 38103844)
- [the compound co-treated with Palmitic Acid] results in increased expression of PPARG protein (PMID 38103844)
- [Palmitic Acid co-treated with the compound] results in decreased expression of PPARG protein (PMID 36905866)
- [Tamoxifen co-treated with the compound] results in increased expression of PPARG mRNA (PMID 38191086)
- [Palmitic Acid co-treated with the compound co-treated with TNF protein] affects the expression of PRKAA1 mRNA (PMID 30547786)
- [Palmitic Acid co-treated with the compound] affects the expression of PRKAA2 mRNA (PMID 30547786)
- Metformin inhibits the reaction [the compound results in decreased expression of PRKN protein] (PMID 36592823)
- qidan inhibits the reaction [the compound results in decreased expression of PRKN protein] (PMID 36592823)
- dorsomorphin inhibits the reaction [gastrodin inhibits the reaction [the compound results in increased expression of PTGS2 mRNA]] (PMID 26634892)
- gastrodin inhibits the reaction [the compound results in increased expression of PTGS2 mRNA] (PMID 26634892)
- [Palmitic Acid co-treated with the compound co-treated with TNF protein] affects the expression of RAB18 mRNA (PMID 30547786)
- [Farnesol analog co-treated with the compound] results in decreased expression of RABGGTA mRNA (PMID 30611723)
- [GW 4064 co-treated with the compound] results in decreased expression of RABGGTA mRNA (PMID 30611723)
- [6-(4-chlorophenyl)imidazo(2,1-b)(1,3)thiazole-5-carbaldehyde O-(3,4-dichlorobenzyl)oxime co-treated with the compound] results in increased expression of RABGGTB mRNA (PMID 30611723)
- [Farnesol analog co-treated with the compound] results in decreased expression of RABGGTB mRNA (PMID 30611723)
- [GW 4064 co-treated with the compound] results in decreased expression of RABGGTB mRNA (PMID 30611723)
- Diosgenin inhibits the reaction [[the compound co-treated with Palmitic Acid] results in increased expression of RELA mRNA] (PMID 39536891)
- Diosgenin inhibits the reaction [[the compound co-treated with Palmitic Acid] results in increased expression of RELA protein] (PMID 39536891)
- [the compound co-treated with Palmitic Acid] results in increased expression of RELA mRNA (PMID 39536891)
- [the compound co-treated with Palmitic Acid] results in increased expression of RELA protein (PMID 39536891)
- the compound inhibits the reaction [Particulate Matter results in increased phosphorylation of RELA protein] (PMID 38456238)
- [Palmitic Acid co-treated with the compound co-treated with TNF protein] affects the expression of RHEB mRNA (PMID 30547786)
- [Palmitic Acid co-treated with the compound] affects the expression of RHOB mRNA (PMID 30547786)
- [Palmitic Acid co-treated with the compound co-treated with TNF protein] affects the expression of RHOB mRNA (PMID 30547786)
- necrostatin-1 inhibits the reaction [the compound results in increased phosphorylation of RIPK1 protein] (PMID 36273635)
- necrostatin-1 inhibits the reaction [the compound results in increased phosphorylation of RIPK3 protein] (PMID 36273635)
- [Palmitic Acid co-treated with the compound co-treated with TNF protein] results in increased expression of ROCK2 protein (PMID 30547786)
- [Palmitic Acid co-treated with the compound] results in increased expression of ROCK2 protein (PMID 30547786)
- the compound binds to and results in increased activity of RXRA protein (PMID 16731579, 27131391)
- [Palmitic Acid co-treated with the compound] results in decreased expression of SCARB1 mRNA (PMID 38953992)
- [6-(4-chlorophenyl)imidazo(2,1-b)(1,3)thiazole-5-carbaldehyde O-(3,4-dichlorobenzyl)oxime co-treated with the compound] results in decreased expression of SCD mRNA (PMID 30611723)
- [Farnesol analog co-treated with the compound] results in decreased expression of SCD mRNA (PMID 30611723)
- [GW 4064 co-treated with the compound] results in decreased expression of SCD mRNA (PMID 30611723)
- [GW 7647 co-treated with the compound] results in decreased expression of SCD mRNA (PMID 30611723)
- nuciferine inhibits the reaction [the compound results in increased expression of SCD mRNA] (PMID 26539118)
- [the compound co-treated with Dichlorodiphenyl Dichloroethylene] results in decreased expression of SCD mRNA (PMID 38092172)
- [Palmitic Acid co-treated with the compound co-treated with TNF protein] affects the expression of SCD mRNA (PMID 30547786)
- [Palmitic Acid co-treated with the compound] results in increased expression of SCD mRNA (PMID 30547786)
- [perfluorodecanoic acid co-treated with the compound] results in increased expression of SCD mRNA (PMID 36423729)
- Coptidis rhizoma extract inhibits the reaction [[the compound co-treated with Palmitic Acid] results in increased expression of SCD1 mRNA] (PMID 38103844)
- [the compound co-treated with Bezafibrate] results in increased expression of SCD1 mRNA (PMID 24534255)
- [the compound co-treated with Fenofibrate] results in increased expression of SCD1 mRNA (PMID 24534255)
- [the compound co-treated with muraglitazar] results in increased expression of SCD1 mRNA (PMID 24534255)
- [the compound co-treated with Palmitic Acid] results in increased expression of SCD1 mRNA (PMID 38103844)
- [the compound co-treated with tesaglitazar] results in increased expression of SCD1 mRNA (PMID 24534255)
- [Farnesol analog co-treated with the compound] results in decreased expression of SCD5 mRNA (PMID 30611723)
- [GW 4064 co-treated with the compound] results in decreased expression of SCD5 mRNA (PMID 30611723)
- [GW 7647 co-treated with the compound] results in decreased expression of SCD5 mRNA (PMID 30611723)
- [GW 4064 co-treated with the compound] results in decreased expression of SCP2 mRNA (PMID 30611723)
- [Palmitic Acid co-treated with the compound co-treated with TNF protein] affects the expression of SERPINE1 mRNA (PMID 30547786)
- 6-chloro-2,3,4,9-tetrahydro-1H-carbazole-1-carboxamide inhibits the reaction [NAD promotes the reaction [the compound results in decreased activity of SIRT1 protein]] (PMID 25536389)
- NAD promotes the reaction [the compound results in decreased activity of SIRT1 protein] (PMID 25536389)
- N-(oxo-5,6-dihydrophenanthridin-2-yl)-N,N-dimethylacetamide hydrochloride inhibits the reaction [the compound results in decreased activity of SIRT1 protein] (PMID 25536389)
- [Farnesol analog co-treated with the compound] results in increased expression of SLC25A20 mRNA (PMID 30611723)
- [GW 4064 co-treated with the compound] results in decreased expression of SLC25A20 mRNA (PMID 30611723)
- [GW 7647 co-treated with the compound] results in increased expression of SLC25A20 mRNA (PMID 30611723)
- [6-(4-chlorophenyl)imidazo(2,1-b)(1,3)thiazole-5-carbaldehyde O-(3,4-dichlorobenzyl)oxime co-treated with the compound] results in decreased expression of SLC27A1 mRNA (PMID 30611723)
- [Farnesol analog co-treated with the compound] results in increased expression of SLC27A1 mRNA (PMID 30611723)
- [GW 4064 co-treated with the compound] results in decreased expression of SLC27A1 mRNA (PMID 30611723)
- [GW 7647 co-treated with the compound] results in decreased expression of SLC27A1 mRNA (PMID 30611723)
- [6-(4-chlorophenyl)imidazo(2,1-b)(1,3)thiazole-5-carbaldehyde O-(3,4-dichlorobenzyl)oxime co-treated with the compound] results in increased expression of SLC27A2 mRNA (PMID 30611723)
- [GW 4064 co-treated with the compound] results in decreased expression of SLC27A2 mRNA (PMID 30611723)
- [GW 7647 co-treated with the compound] results in increased expression of SLC27A2 mRNA (PMID 30611723)
- [the compound co-treated with Palmitic Acid] results in decreased expression of SLC27A2 mRNA (PMID 38092172)
- Tamoxifen promotes the reaction [the compound results in increased expression of SLC27A2 mRNA] (PMID 38191086)
- [Palmitic Acid co-treated with the compound co-treated with TNF protein] affects the expression of SLC2A1 mRNA (PMID 30547786)
- Bezafibrate inhibits the reaction [the compound results in increased expression of SLC2A2 mRNA] (PMID 12048068)
- [Palmitic Acid co-treated with the compound] results in decreased expression of SLC2A2 mRNA (PMID 30547786)
- [Palmitic Acid co-treated with the compound co-treated with TNF protein] results in increased expression of SNAP23 mRNA (PMID 30547786)
- [Palmitic Acid co-treated with the compound] results in increased expression of SNAP23 mRNA (PMID 30547786)
- [Palmitic Acid co-treated with the compound co-treated with TNF protein] affects the expression of SOCS1 mRNA (PMID 30547786)
- [Palmitic Acid co-treated with the compound co-treated with TNF protein] results in increased expression of SOCS2 mRNA (PMID 30547786)
- [Palmitic Acid co-treated with the compound] results in increased expression of SOCS2 mRNA (PMID 30547786)
- [Palmitic Acid co-treated with the compound co-treated with TNF protein] results in increased expression of SOCS3 mRNA (PMID 30547786)
- Diethylhexyl Phthalate promotes the reaction [the compound results in decreased secretion of SOD1 protein] (PMID 27996362)
- gastrodin inhibits the reaction [the compound results in decreased expression of SOD1 mRNA] (PMID 26634892)
- [Palmitic Acid co-treated with the compound co-treated with TNF protein] affects the expression of SOD2 mRNA (PMID 30547786)
- Escin inhibits the reaction [[Palmitic Acid co-treated with the compound] results in increased expression of SQSTM1 protein] (PMID 36905866)
- lactucin inhibits the reaction [[[Palmitic Acid co-treated with the compound] results in increased abundance of Fatty Acids, Nonesterified] which results in increased expression of SQSTM1 mRNA] (PMID 36055749)
- Metformin inhibits the reaction [the compound results in increased expression of SQSTM1 protein] (PMID 36592823)
- necrostatin-1 inhibits the reaction [the compound results in increased expression of SQSTM1 protein] (PMID 36273635)
- [[Palmitic Acid co-treated with the compound] results in increased abundance of Fatty Acids, Nonesterified] which results in increased expression of SQSTM1 mRNA (PMID 36055749)
- [Palmitic Acid co-treated with the compound] results in increased expression of SQSTM1 protein (PMID 36905866)
- qidan inhibits the reaction [the compound results in increased expression of SQSTM1 protein] (PMID 36592823)
- [6-(4-chlorophenyl)imidazo(2,1-b)(1,3)thiazole-5-carbaldehyde O-(3,4-dichlorobenzyl)oxime co-treated with the compound] results in decreased expression of SREBF1 mRNA (PMID 30611723)
- Benzo(a)pyrene inhibits the reaction [Estradiol inhibits the reaction [the compound results in increased expression of SREBF1 mRNA]] (PMID 31730885)
- Benzo(a)pyrene inhibits the reaction [Estradiol inhibits the reaction [the compound results in increased expression of SREBF1 protein]] (PMID 31730885)
- Cholecalciferol inhibits the reaction [Tamoxifen promotes the reaction [the compound results in increased expression of SREBF1 mRNA]] (PMID 38191086)
- Coptidis rhizoma extract inhibits the reaction [[the compound co-treated with Palmitic Acid] results in increased expression of SREBF1 mRNA] (PMID 38103844)
- [cyhalothrin co-treated with the compound] results in increased expression of SREBF1 protein (PMID 36529352)
- Dibutyl Phthalate inhibits the reaction [[the compound co-treated with Palmitic Acid] results in increased expression of SREBF1 mRNA] (PMID 38092172)
- Diethylhexyl Phthalate promotes the reaction [the compound results in increased expression of SREBF1 protein] (PMID 27996362)
- Escin inhibits the reaction [[Palmitic Acid co-treated with the compound] results in increased expression of SREBF1 mRNA] (PMID 36905866)
- Escin inhibits the reaction [[Palmitic Acid co-treated with the compound] results in increased expression of SREBF1 protein] (PMID 36905866)
- Estradiol inhibits the reaction [the compound results in increased expression of SREBF1 mRNA] (PMID 31730885, 38191086)
- Estradiol inhibits the reaction [the compound results in increased expression of SREBF1 protein] (PMID 31730885)
- [GW 4064 co-treated with the compound] results in decreased expression of SREBF1 mRNA (PMID 30611723)
- GW 6471 inhibits the reaction [[the compound co-treated with Dibutyl Phthalate] results in increased expression of SREBF1 protein] (PMID 33508418)
- [GW 7647 co-treated with the compound] results in decreased expression of SREBF1 mRNA (PMID 30611723)
- isosilybin inhibits the reaction [[the compound co-treated with Palmitic Acid] results in increased expression of SREBF1 protein] (PMID 36347319)
- Metformin inhibits the reaction [[cyhalothrin co-treated with the compound] results in increased expression of SREBF1 protein] (PMID 36529352)
- nuciferine inhibits the reaction [the compound results in increased expression of SREBF1 mRNA] (PMID 26539118)
- nuciferine inhibits the reaction [the compound results in increased expression of SREBF1 protein] (PMID 26539118)
- [the compound co-treated with Dibutyl Phthalate] results in increased expression of SREBF1 mRNA (PMID 38092172)
- [the compound co-treated with Dibutyl Phthalate] results in increased expression of SREBF1 protein (PMID 33508418)
- [the compound co-treated with Dichlorodiphenyl Dichloroethylene] results in decreased expression of SREBF1 mRNA (PMID 38092172)
- [the compound co-treated with Palmitic Acid] results in increased expression of SREBF1 mRNA (PMID 38092172, 38103844)
- [the compound co-treated with Palmitic Acid] results in increased expression of SREBF1 protein (PMID 36347319)
- [Palmitic Acid co-treated with the compound] results in increased expression of SREBF1 mRNA (PMID 36905866)
- [Palmitic Acid co-treated with the compound] results in increased expression of SREBF1 protein (PMID 36905866)
- Plant Extracts inhibits the reaction [the compound results in decreased expression of SREBF1 mRNA] (PMID 23603006)
- Plant Extracts inhibits the reaction [the compound results in decreased expression of SREBF1 protein] (PMID 23603006)
- Tamoxifen promotes the reaction [the compound results in increased expression of SREBF1 mRNA] (PMID 38191086)
- VDR protein affects the reaction [Tamoxifen promotes the reaction [the compound results in increased expression of SREBF1 mRNA]] (PMID 38191086)
- [Palmitic Acid co-treated with the compound] results in decreased expression of SULT2A1 mRNA (PMID 38953992)
- [GW 4064 co-treated with the compound] results in decreased expression of TECR mRNA (PMID 30611723)
- ginkgolide B inhibits the reaction [[Palmitic Acid co-treated with the compound] results in increased expression of TFRC protein] (PMID 32976958)
- [Palmitic Acid co-treated with the compound] results in increased expression of TFRC protein (PMID 32976958)
- Sorafenib inhibits the reaction [the compound results in increased expression of TGFB1 protein] (PMID 32918399)
- [Palmitic Acid co-treated with the compound co-treated with TNF protein] affects the expression of TGFB2 mRNA (PMID 30547786)
- Bezafibrate promotes the reaction [the compound results in decreased expression of THRSP mRNA] (PMID 24534255)
- Fenofibrate promotes the reaction [the compound results in decreased expression of THRSP mRNA] (PMID 24534255)
- [the compound co-treated with Palmitic Acid] results in increased expression of TIMP1 mRNA (PMID 26187275)
- [Palmitic Acid co-treated with the compound] affects the expression of TIMP1 mRNA (PMID 30547786)
- Sorafenib inhibits the reaction [the compound results in increased expression of TIMP1 mRNA] (PMID 32918399)
- Coptidis rhizoma extract inhibits the reaction [[the compound co-treated with Palmitic Acid] results in increased expression of TNF mRNA] (PMID 38103844)
- Diosgenin inhibits the reaction [[the compound co-treated with Palmitic Acid] results in increased expression of TNF protein] (PMID 39536891)
- dorsomorphin inhibits the reaction [gastrodin inhibits the reaction [the compound results in increased expression of TNF mRNA]] (PMID 26634892)
- gastrodin inhibits the reaction [the compound results in increased expression of TNF mRNA] (PMID 26634892)
- nuciferine inhibits the reaction [the compound results in increased secretion of TNF protein] (PMID 26539118)
- [the compound co-treated with Palmitic Acid] results in increased expression of TNF mRNA (PMID 38103844)
- [the compound co-treated with Palmitic Acid] results in increased expression of TNF protein (PMID 39536891)
- [Palmitic Acid co-treated with the compound co-treated with TNF protein] affects the expression of TNFAIP2 mRNA (PMID 30547786)
- [Palmitic Acid co-treated with the compound co-treated with TNF protein] affects the expression of TUBB2A mRNA (PMID 30547786)
- [Palmitic Acid co-treated with the compound co-treated with TNF protein] affects the expression of UGCG mRNA (PMID 30547786)
- [Palmitic Acid co-treated with the compound co-treated with TNF protein] affects the expression of VAMP4 mRNA (PMID 30547786)
- [Palmitic Acid co-treated with the compound co-treated with TNF protein] affects the expression of VCAN mRNA (PMID 30547786)
- Quercetin inhibits the reaction [the compound results in increased expression of TNF mRNA] (PMID 23348005)
- Quercetin inhibits the reaction [the compound results in increased expression of TNF protein] (PMID 23348005)
- Silymarin inhibits the reaction [the compound results in increased expression of TNF mRNA] (PMID 23348005)
- Silymarin inhibits the reaction [the compound results in increased expression of TNF protein] (PMID 23348005)
- Sorafenib inhibits the reaction [the compound results in increased expression of TNF protein] (PMID 32918399)
- Vitamin E inhibits the reaction [the compound results in increased expression of TNF mRNA] (PMID 23348005)
- Vitamin E inhibits the reaction [the compound results in increased expression of TNF protein] (PMID 23348005)
- Vitamin E inhibits the reaction [the compound results in increased secretion of TNF protein] (PMID 26539118)
- 3-N-1(spermine)-7, 24-dihydroxy-5-cholestane 24-sulfate inhibits the reaction [[Palmitic Acid co-treated with the compound] results in increased expression of TP53 mRNA] (PMID 32369900)
- [Palmitic Acid co-treated with the compound] results in increased expression of TP53 mRNA (PMID 32369900)
- the compound inhibits the reaction [Particulate Matter results in increased expression of and results in increased phosphorylation of TRPV1 protein] (PMID 38456238)
- [Palmitic Acid co-treated with the compound] affects the expression of TUFM mRNA (PMID 30547786)
- [Palmitic Acid co-treated with the compound] affects the expression of UGCG mRNA (PMID 30547786)
- [Palmitic Acid co-treated with the compound] affects the expression of VAMP4 mRNA (PMID 30547786)
- [Palmitic Acid co-treated with the compound] affects the expression of VCAN mRNA (PMID 30547786)
- Diosgenin inhibits the reaction [[the compound co-treated with Palmitic Acid] results in increased expression of VEGFA mRNA] (PMID 39536891)
- Diosgenin inhibits the reaction [[the compound co-treated with Palmitic Acid] results in increased expression of VEGFA protein] (PMID 39536891)
- [the compound co-treated with Palmitic Acid] results in increased expression of VEGFA mRNA (PMID 39536891)
- [the compound co-treated with Palmitic Acid] results in increased expression of VEGFA protein (PMID 39536891)
- the compound promotes the reaction [[Vehicle Emissions results in increased abundance of Particulate Matter] which results in increased expression of VNN1 mRNA] (PMID 31340670)
- 3-N-1(spermine)-7, 24-dihydroxy-5-cholestane 24-sulfate inhibits the reaction [[Palmitic Acid co-treated with the compound] results in increased splicing of XBP1 mRNA] (PMID 32369900)
- [Palmitic Acid co-treated with the compound] results in increased splicing of XBP1 mRNA (PMID 32369900)

Effects on cell and tissue processes:
- the compound promotes the reaction [[Vehicle Emissions results in increased abundance of Particulate Matter] which results in decreased aerobic respiration], in Hep G2 Cells, Mitochondria (PMID 31340670)
- the compound results in decreased aerobic respiration, in Hep G2 Cells, Mitochondria (PMID 31340670)
- [Vehicle Emissions results in increased abundance of Particulate Matter] promotes the reaction [the compound results in decreased aerobic respiration], in Hep G2 Cells, Mitochondria (PMID 31340670)
- [[Vehicle Emissions results in increased abundance of Particulate Matter] which co-treated with the compound] results in decreased aerobic respiration, in Hep G2 Cells (PMID 31340670)
- [the compound co-treated with Palmitic Acid] results in increased apoptotic process, in Liver, Cell Line (PMID 37046073)
- Metformin inhibits the reaction [[the compound affects autophagy] which results in decreased autolysosome], in Hep G2 Cells (PMID 36592823)
- [the compound affects autophagy] which results in decreased autolysosome, in Hep G2 Cells (PMID 36592823)
- the compound results in decreased autolysosome, in Hep G2 Cells (PMID 36592823)
- PINK1 protein affects the reaction [[the compound affects autophagy] which results in decreased autolysosome], in Hep G2 Cells (PMID 36592823)
- qidan inhibits the reaction [[the compound affects autophagy] which results in decreased autolysosome], in Hep G2 Cells (PMID 36592823)
- the compound affects autophagy, in Hep G2 Cells (PMID 36592823)
- gardenin A inhibits the reaction [[the compound co-treated with Palmitic Acid] results in increased cell death], in Hep G2 Cells (PMID 28351695)
- [the compound co-treated with Palmitic Acid] results in increased cell death, in Hep G2 Cells (PMID 28351695)
- the compound inhibits the reaction [AZD4547 results in increased cell death], in Urinary Bladder, Cell Line, Tumor (PMID 26853465)
- the compound inhibits the reaction [betulin promotes the reaction [Gefitinib results in increased cell death]], in A549 Cells (PMID 27447558)
- the compound inhibits the reaction [betulin results in increased cell death], in A549 Cells (PMID 27447558)
- the compound inhibits the reaction [Gefitinib promotes the reaction [betulin results in increased cell death]], in A549 Cells (PMID 27447558)
- the compound inhibits the reaction [Palmitic Acid results in increased cell death], in Liver, Cell Line, Tumor (PMID 29650965)
- the compound inhibits the reaction [vistusertib results in increased cell death], in Urinary Bladder, Cell Line, Tumor (PMID 26853465)
- the compound inhibits the reaction [Zinc Oxide results in increased cell death], in Caco-2 Cells (PMID 28987328)
- the compound inhibits the reaction [Zinc Oxide results in increased cell death], in Hep G2 Cells (PMID 28987328)
- the compound results in increased cell death, in Hep G2 Cells (PMID 28555106)
- gardenin A inhibits the reaction [[the compound co-treated with Palmitic Acid] results in decreased cell population proliferation], in Hep G2 Cells (PMID 28351695)
- the compound affects the reaction [betulin affects the reaction [[BRAF protein affects the susceptibility to Vemurafenib] which affects cell population proliferation]], in Skin, Cell Line, Tumor (PMID 29950559)
- the compound affects the reaction [fatostatin affects the reaction [[BRAF protein affects the susceptibility to Vemurafenib] which affects cell population proliferation]], in Skin, Cell Line, Tumor (PMID 29950559)
- the compound affects the reaction [SREBF1 protein affects the reaction [[BRAF protein affects the susceptibility to Vemurafenib] which affects cell population proliferation]], in Skin, Cell Line, Tumor (PMID 29950559)
- [the compound co-treated with Palmitic Acid] results in decreased cell population proliferation, in Hep G2 Cells (PMID 28351695)

Compound: Oleic Acid (MeSH D019301)
